A pathway in Homo sapiens.

Steps of the pathway:
- (Enolase (ENO1), Aldolase (ALDOC), Hexokinase (HK1), PGM, PGK1, Pyruvate kinase (PKM)) stimulates [Glycolysis]
- [Glycolysis] stimulates [TCA cycle]
- [Glycolysis] stimulates [NF-kB signaling]
- [Glycolysis] stimulates Pyruvate (stimulated by PKM)
- [Glycolysis] stimulates (Lipids, Proteins) (Increased glycolysis is needed to match the demand for lipids and proteins due to the senescent phenotype)
- [NF-kB signaling] stimulates [Glycolysis]
- [NF-kB signaling] stimulates Inflammatory signaling cascade
- Pyruvate stimulates Lactate (catalysed by LDHA)
- Lactate stimulates Acidification of cellular environment
- Acidification of cellular environment stimulates Wound healing; Tumorigenesis; Evading immune response (PMID 27591812)
- (Lipids, Proteins) stimulates [Senescence-associated secretory phenotype (SASP)] (PMID 27304503)
- [Oncogene induced senescence] stimulates PKM (Findings similar to those of replicative senescence were seen with OIS regarding PKM, OCR and TCA activation; PMID 23945590)
- [Oncogene induced senescence] stimulates RB1 (PMID 27591812)
- PKM stimulates Oxygen consumption rate
- PKM stimulates [TCA cycle]
- PKM stimulates Lactate (PMID 12943534)
- RB1 stimulates [Glycolysis]
- [Oxidative stress] -| GAPDH (GAPDH is sensitive to oxidative stress, and that may explain why this glycolytic enzyme is downregulated instead of upregulated)
- GAPDH stimulates [Glycolysis]
- Replicative senescence stimulates PKM (In replicative senescence, PKM1 and PKM2 were upregulated; PMID 31920721)
- Irradiation stimulates AMPK (PRKAA1) (PMID 27591812)
- AMPK (PRKAA1) stimulates [NF-kB signaling]
- TP53 -| [Glycolysis] (PMID 29362483)
- TP53 stimulates G6PD (stimulated by Stress; PMID 21336310)
- G6PD stimulates [Glycolysis]
- (Glutamine, Serine) => Lactate (stimulated by [Oncogene induced senescence]; PMID 11687968)

Gene products (11): ENO1, ALDOC, RB1, HK1, G6PD, LDHA, PRKAA1, PGK1, TP53, GAPDH, PKM

Small molecules: Lactate, Pyruvate, Glutamine, PGM, Lipids, Serine, Proteins

This is the pathway: Glycolysis in senescence
Organism: Homo sapiens. WikiPathways WP5049.
Classified as: cellular senescence pathway; glycolysis pathway; classic metabolic pathway

Glycolysis appears to be upregulated in most senescent phenotypes. This is hypothesized to match with the increased need for proteins and lipids needed for senescence-associated events such as extracellular secretions (SASP) and cell enlargement (Wiley & Campisi, 2016). It is also supposed to cause an increase in NF-κB signalling and cause inflammatory cascades associated with senescence. Glycolysis is also responsible for increased lactate production by producing pyruvate, along with several other mechanisms including upregulated lactate dehydrogenase (LDHA), pyruvate kinase (PKM), serinolysis and glutaminolysis. Pyruvate kinase (PKM) is responsible for the last conversion step of glycolysis, producing pyruvate. The enzyme is upregulated in replicative senescence and leads to increased TCA activity and oxygen consumption rate (Sabbatinelli et al., 2019). Findings were similar in another study on oncogene-induced senescence (OIS) (Dörr et al., 2013). PKM is also thought to increase lactate production indirectly (Zwerschke et al., 2003). In parallel, lactate dehydrogenase (LDHA) is also upregulated, which leads to this increase in lactate levels in senescent cells. Senescence induced by oncogenes also has an impact on serinolysis and glutaminolysis. These are processes in which serine and glutamine are consumed to produce energy. They usually take place in tumour cells as an alternative source of energy, and produce lactate (among others) as a by-product. It has been found that both processes are increased in OIS, and lead to increases in lactate levels (Mazurek et al., 2001). Such increased levels of lactate lead to several events associated with senescence, such as tumorigenesis, wound healing and evasion from immune responses (Nacarelli & Sell, 2017). 

The upregulation of several glycolytic enzymes seems to mediate increased glycolysis in various types of induced senescence. Depending on the stimulus, various proteins and genes influence glycolytic rates. For example, in irradiation-induced senescence, this effect seems to be mediated by AMPK activation and NF-kB signalling (Nacarelli & Sell, 2017). Similarly, in OIS, the retinoblastoma protein appears to upregulate glycolytic genes (Nacarelli & Sell, 2017). The very important p53 is known to be a central mediator of senescence, due to its role in cell cycle regulation. It has been found to negatively affect glycolysis (Gu et al., 2018). However it also has an indirect positive effect on it, by activating G6PDH in stressed cells (Jiang et al., 2011). TP53 is therefore thought to have a regulatory role on glycolysis and is interesting in the context of senescence.

While most glycolytic enzymes are upregulated (Zwerschke et al., 2003), GAPDH seems to decrease. This may partially be explained by the sensitivity of the enzyme to oxidative stress.

Linked pathways: Oxidative stress; Oncogene induced senescence; TCA cycle; Senescence-associated secretory phenotype (SASP); NF-kB signaling; Glycolysis
Diagram labels: Cell enlargement
References:
- Dörr JR et al. (2013) Synthetic lethal metabolic targeting of cellular senescence in cancer therapy. Nature. PMID 23945590
- Gu J et al. (2018) Inhibition of p53 prevents diabetic cardiomyopathy by preventing early-stage apoptosis and cell senescence, reduced glycolysis, and impaired angiogenesis. Cell Death Dis. PMID 29362483
- Zwerschke W et al. (2003) Metabolic analysis of senescent human fibroblasts reveals a role for AMP in cellular senescence. Biochem J. PMID 12943534
- Jiang P et al. (2011) p53 regulates biosynthesis through direct inactivation of glucose-6-phosphate dehydrogenase. Nat Cell Biol. PMID 21336310
- Birgit Veldman (2020) Metabolic hallmarks of cellular senescence: highlighting the role of intracellular pathways in various senescent phenotypes Unpublished. NA NA
- Mazurek S et al. (2001) Metabolic cooperation between different oncogenes during cell transformation: interaction between activated ras and HPV-16 E7. Oncogene. PMID 11687968
- Sabbatinelli J et al. (2019) Where Metabolism Meets Senescence: Focus on Endothelial Cells. Front Physiol. PMID 31920721
- Nacarelli T et al. (2017) Targeting metabolism in cellular senescence, a role for intervention https://doi.org/10.1016/j.mce.2016.08.049. PMID 27591812
- Wiley CD et al. (2016) From Ancient Pathways to Aging Cells-Connecting Metabolism and Cellular Senescence. Cell Metab. PMID 27304503